Organism: Kocuria rhizophila (strain ATCC 9341 / DSM 348 / NBRC 103217 / DC2201)

Member: Bifunctional protein FolD, gene folD (KRH_17990), UniProt B2GM30, EC 1.5.1.5, 3.5.4.9
  (6R)-5,10-methylene-5,6,7,8-tetrahydrofolate + NADP(+) = (6R)-5,10-methenyltetrahydrofolate + NADPH [RHEA:22812]
  (6R)-5,10-methenyltetrahydrofolate + H2O = (6R)-10-formyltetrahydrofolate + H(+) [RHEA:23700]
  Evidence for the pathway: by sequence model
Member: Serine hydroxymethyltransferase, gene glyA (KRH_18000), UniProt B2GM31, EC 2.1.2.1
  (6R)-5,10-methylene-5,6,7,8-tetrahydrofolate + glycine + H2O = (6S)-5,6,7,8-tetrahydrofolate + L-serine [RHEA:15481]
  Cofactors: pyridoxal 5'-phosphate
  Location: Cytoplasm
  Function: Catalyzes the reversible interconversion of serine and glycine with tetrahydrofolate (THF) serving as the one-carbon carrier. This reaction serves as the major source of one-carbon groups required for the biosynthesis of purines, thymidylate, methionine, and other important biomolecules. Also exhibits THF-independent aldolase activity toward beta-hydroxyamino acids, producing glycine and aldehydes, via a retro-aldol mechanism.
  Evidence for the pathway: by sequence model

Pathway: tetrahydrofolate interconversion (one-carbon metabolism) in Kocuria rhizophila (strain ATCC 9341 / DSM 348 / NBRC 103217 / DC2201).
